Organism: Burkholderia lata (strain ATCC 17760 / DSM 23089 / LMG 22485 / NCIMB 9086 / R18194 / 383)

Sub-pathway: L-kynurenine from L-tryptophan
Step 1 of 2: Tryptophan 2,3-dioxygenase, gene kynA (Bcep18194_A5910), UniProt Q39DG2, EC 1.13.11.11
  L-tryptophan + O2 = N-formyl-L-kynurenine [RHEA:24536]
  Cofactors: heme
  Evidence for the pathway: by sequence model
Step 2 of 2: Kynurenine formamidase, gene kynB (Bcep18194_A5908), UniProt Q39DG4, EC 3.5.1.9
  N-formyl-L-kynurenine + H2O = L-kynurenine + formate + H(+) [RHEA:13009]
  Cofactors: Zn(2+)
  Function: Catalyzes the hydrolysis of N-formyl-L-kynurenine to L-kynurenine, the second step in the kynurenine pathway of tryptophan degradation.
  Evidence for the pathway: by sequence model

Pathway: L-tryptophan degradation via kynurenine pathway (amino-acid degradation) in Burkholderia lata (strain ATCC 17760 / DSM 23089 / LMG 22485 / NCIMB 9086 / R18194 / 383).
